EC 1.13.11.64: 5-nitrosalicylate dioxygenase (BRENDA)
Reaction: 4-nitro-6-oxohepta-2,4-dienedioate = 2-oxo-3-(5-oxofuran-2-ylidene)propanoate + nitrite
Class: Oxidoreductases > Acting on single donors with incorporation of molecular oxygen (oxygenases) > With incorporation of two atoms of oxygen
Synonyms: 5NSA dioxygenase, naaB
MetaCyc pathways: 5-nitroanthranilate degradation

Protein:
- naaB (D3WZ86); Bradyrhizobium sp. [Qu 2010, Qu 2011]

Substrates and products:
- no substrates: 4-chlorocatechol, 4-nitrocatechol; Bradyrhizobium sp. [Qu 2011]
- 4-nitro-6-oxohepta-2,4-dienedioate -> 2-oxo-3-(5-oxofuran-2-ylidene)propanoate + nitrite (product: 2nd step of reaction, spontaneous); Bradyrhizobium sp. [Qu 2010]
- 5-chlorosalicylate + O2 -> 2-oxo-3-(5-oxofuran-2-ylidene)propanoate + chloride (product: overall reaction); Bradyrhizobium sp. [Qu 2011]
- 5-nitrosalicylate + O2 -> 2-oxo-3-(5-oxofuran-2-ylidene)propanoate + nitrite (oxidation catalyzed by cell extracts requires 0.97 mol O2/mol 5-nitrosalicylate; product: overall reaction); Bradyrhizobium sp. [Qu 2010]
- 5-nitrosalicylate + O2 -> 2-oxo-3-(5-oxofuran-2-ylidene)propanoate + nitrite (results are consistent with a dioxygenase-catalyzed ring opening followed by spontaneous lactonization and nitrite elimination and enzyme-catalyzed hydrolysis of the lactone to produce maleylpyruvate; product: overall reaction. The initial ring fission product of 5-nitrosalicylate dioxygenation is spontaneously and rapidly cyclized to form lactones, accompanied by the release of NO2-); Bradyrhizobium sp. [Qu 2011]
- 5-nitrosalicylate + O2 -> 4-nitro-6-oxohepta-2,4-dienedioate (product: 1st step of reaction); Bradyrhizobium sp. [Qu 2010]
- salicylate + O2 -> ?; Bradyrhizobium sp. [Qu 2010]

Cofactors:
- no requirement of NADPH; Bradyrhizobium sp. [Qu 2010]

Metals and ions:
- Fe2+ (ultrafiltration abolishes the enzymatic activity against 5-nitrosalicylate, which is restored by addition of ferrous but not ferric ions); Bradyrhizobium sp. [Qu 2010]

Inhibitors (-):
- 2,2'-dipyridyl (1 mM, 98% loss of activity); Bradyrhizobium sp. [Qu 2010]
- o-phenanthroline (1 mM, complete loss of activity); Bradyrhizobium sp. [Qu 2010]

Storage:
- -20°C, 40% to 50% loss of original activity after 1 week of storage; Bradyrhizobium sp. [Qu 2010]

Renaturation:
- ultrafiltration abolishes the enzymatic activity against 5-nitrosalicylate, which is restored by addition of ferrous but not ferric ions; Bradyrhizobium sp. [Qu 2010]

Names used:
- 5NSA dioxygenase; Bradyrhizobium sp. [Qu 2010]
- naaB; Bradyrhizobium sp. [Qu 2010]

References:
[Qu 2010] Qu, Y.; Spain, J.C. Biodegradation of 5-nitroanthranilic acid by Bradyrhizobium sp. strain JS329 (2010), Appl. Environ. Microbiol., 76, 1417-1422.
[Qu 2011] Qu, Y.; Spain, J.C. Molecular and biochemical characterization of the 5-nitroanthranilic acid degradation pathway in Bradyrhizobium sp. strain JS329 (2011), J. Bacteriol., 193, 3057-3063.